nickel sulfide
Homo sapiens, Comparative Toxicogenomics Database, MeSH C017558

Nickel sulfide results in decreased expression of mRNA:
- FHIT (PMID 17044645)
- MIR152 (PMID 23125218)
- MIR203A (PMID 23968727)

Nickel sulfide results in increased expression of protein:
- HIF1A, NDRG1 (PMID 18792914)
- PTGS2 (PMID 16982623)

Nickel sulfide results in increased methylation of promoter:
- MIR152 (PMID 23125218)
- MIR203A (PMID 23968727)

Nickel sulfide results in increased expression of mRNA:
- PTGS2 (PMID 16982623)
- TNF (PMID 18792914)

Nickel sulfide results in increased expression of:
- DNMT1 (PMID 23125218)

Nickel sulfide results in decreased expression of protein:
- FHIT (PMID 17044645)

Nickel sulfide results in increased mutagenesis of mRNA:
- FHIT (PMID 17044645)

Nickel sulfide results in increased methylation of gene:
- MIR152 (PMID 23125218)

Nickel sulfide results in increased methylation of exon:
- MIR203A (PMID 23968727)

Interactions in context:
- [[[nickel sulfide results in increased methylation of MIR203A promoter] co-treated with [nickel sulfide results in increased methylation of MIR203A exon]] results in decreased expression of MIR203A mRNA] which affects the expression of ABL1 (PMID 23968727)
- DNMT1 mutant form inhibits the reaction [nickel sulfide results in decreased expression of MIR152 mRNA] (PMID 23125218)
- MIR152 mRNA inhibits the reaction [nickel sulfide results in increased expression of DNMT1] (PMID 23125218)
- nickel sulfide promotes the reaction [DNMT1 protein binds to MIR152 promoter] (PMID 23125218)
- nickel sulfide promotes the reaction [MECP2 protein binds to MIR152 promoter] (PMID 23125218)
- Decitabine inhibits the reaction [nickel sulfide results in decreased expression of MIR152 mRNA] (PMID 23125218)
- Decitabine inhibits the reaction [nickel sulfide results in increased methylation of MIR152 gene] (PMID 23125218)
- [[nickel sulfide results in increased methylation of MIR203A promoter] co-treated with [nickel sulfide results in increased methylation of MIR203A exon]] results in decreased expression of MIR203A mRNA (PMID 23968727, 23968727, 23968727)

Effects on cell and tissue processes:
- nickel sulfide results in increased hypermethylation of CpG island, in Bronchi, Epithelial Cells, Cell Line (PMID 23968727)
